MNXR201165: reaction in the MetaNetX namespace

Reaction: diphosphate + (6Z)-nerolidol = (2Z,6Z)-farnesyl diphosphate + H2O
Mass and charge balanced.

The same reaction in each source database:
- Rhea 68832: (2Z,6Z)-farnesyl diphosphate + H2O = (6Z)-nerolidol + diphosphate
